Organism: Saccharomyces cerevisiae
Category: Metabolite Pathway / Metabolic

## Description
The the metabolism of selenocompounds starts with Selenocysteine being metabolized by a CGS resulting in the release of Seleno-cystathionine. The resulting compound is metabolized by a CBL resulting in the release of selenohomocysteine. The resulting compound reacts with MET resulting in the release of a seleno-methionine. Selenomethionine can be either metabolized into Seleno-methionyl-tRNA or a Methyl-selenol. Methyl-selenol can also be the result of Methyl-selenic acid reacting with a thioredoxin reductase or Se-methyl-selenocysteine reacting through a CTH.

## Reactions
1. Hydrogen Ion + Methylselenic acid + NADPH => Water + NADP + methylselenol; catalyst: thioredoxin reductase (TRR1, TRR2); EC 1.8.1.9
2. Water + Se-Methylselenocysteine => Ammonia + Pyruvic acid + methylselenol; catalyst: cystathionine gamma-lyase (CYS3)
3. Water + Selenocystathionine => Ammonia + Selenohomocysteine + Pyruvic acid; catalyst: cystathionine beta-lyase (IRC7, STR3)
4. 5-Methyltetrahydropteroyltri-L-glutamate + Selenohomocysteine <=> Tetrahydropteroyltri-L-glutamate + Selenomethionine; catalyst: N5-methyltetrahydropteroyltriglutamate-homocysteine methyltransferase (MET6)
5. tRNA(Met) + Adenosine triphosphate + Selenomethionine => Selenomethionyl-tRNA(Met) + Adenosine monophosphate + Pyrophosphate; catalyst: methionyl-tRNA synthetase (MES1, MSM1); EC 6.1.1.10
6. Water + Selenomethionine => Ammonia + 2-Ketobutyric acid + methylselenol; catalyst: cystathionine gamma-lyase (CYS3); EC 4.4.1.1
7. Selenocystathionine + O-succinyl-L-homoserine <=> Succinic acid + Selenocysteine; catalyst: cystathionine gamma-synthase (STR2); EC 2.5.1.48
8. Selenocysteine + Acetylhomoserine <=> Selenocystathionine + Acetic acid; catalyst: cystathionine gamma-synthase (STR2)

## Proteins
cystathionine beta-lyase (IRC7, P43623); cystathionine beta-lyase subunit 2 (STR3, P53101); cystathionine gamma-lyase (CYS3, P31373); N5-methyltetrahydropteroyltriglutamate-homocysteine methyltransferase (MET6, P05694); thioredoxin reductase 1 (TRR1, P29509); methionine--tRNA ligase MES1 (MES1, P00958); methionine--tRNA ligase MSM1 (MSM1, P22438); cystathionine gamma-synthase (STR2, P47164); thioredoxin reductase 2 (TRR2, P38816)

## Metabolites
2-Ketobutyric acid; 5-Methyltetrahydropteroyltri-L-glutamate; Acetic acid; Acetylhomoserine; Adenosine monophosphate; Adenosine triphosphate; Ammonia; Hydrogen Ion; Methylselenic acid; NADP; NADPH; O-succinyl-L-homoserine; Pyrophosphate; Pyruvic acid; Se-Methylselenocysteine; Selenocystathionine; Selenocysteine; Selenohomocysteine; Selenomethionine; Selenomethionyl-tRNA(Met); Succinic acid; Tetrahydropteroyltri-L-glutamate; Water; methylselenol

## References
PMID 26476454, PMID 10592173, PMID 2645139, PMID 9169869, PMID 24374639, PMID 6341994, PMID 3905796, PMID 9090059, PMID 1577698, PMID 8335636, PMID 8511966, PMID 9169868, PMID 7483834, PMID 7670463, PMID 8686379, PMID 9046087, PMID 8641269, PMID 17322287, PMID 7961686, PMID 9169867

Pathway: Selenocompound Metabolism (SMP0002371, PW002472)